MNXR125674: UDP-N-acetyl-D-glucosamine:O-glycosyl-glycoprotein

Reaction: UDP + N-Acetyl-beta-D-glucosaminyl-1,3-beta-D-galactosyl-1,3-(N-acetyl-beta-D-glucosaminyl-1,6)-N-acetyl-D-galactosaminyl-R = UDP-N-acetyl-alpha-D-glucosamine + beta-D-Galactosyl-1,3-(N-acetyl-D-glucosaminyl-1,6)-N-acetyl-D- galactosaminyl-R
Not balanced or not checked.
Compounds:
- UDP (MNXM1102128; chebi:58223), C9H11N2O12P2, charge -3, SMILES O=C1C=CN([C@@H]2O[C@H](COP(=O)([O-])OP(=O)([O-])[O-])[C@@H](O)[C@H]2O)C(=O)N1
- N-Acetyl-beta-D-glucosaminyl-1,3-beta-D-galactosyl-1,3-(N-acetyl-beta-D-glucosaminyl-1,6)-N-acetyl-D-galactosaminyl-R (MNXM736721; keggC:C04930), C30H50N3O21*, charge 0, SMILES [*]O[C@H]1O[C@H](CO[C@@H]2O[C@H](CO)[C@@H](O)[C@H](O)[C@H]2NC(C)=O)[C@H](O)[C@H](O[C@@H]2O[C@H](CO)[C@H](O)[C@H](O[C@@H]3O[C@H](CO)[C@@H](O)[C@H](O)[C@H]3NC(C)=O)[C@H]2O)[C@H]1NC(C)=O
- UDP-N-acetyl-alpha-D-glucosamine (MNXM1104529; chebi:57705), C17H25N3O17P2, charge -2, SMILES CC(=O)N[C@H]1[C@@H](OP(=O)([O-])OP(=O)([O-])OC[C@H]2O[C@@H](N3C=CC(=O)NC3=O)[C@H](O)[C@@H]2O)O[C@H](CO)[C@@H](O)[C@@H]1O
- beta-D-Galactosyl-1,3-(N-acetyl-D-glucosaminyl-1,6)-N-acetyl-D- galactosaminyl-R (MNXM739008; seedM:cpd02974)
EC numbers: 2.4.1.146 (beta-1,3-galactosyl-O-glycosyl-glycoprotein beta-1,3-N-acetylglucosaminyltransferase)

The same reaction in each source database:
- ModelSEED rxn03171 (UDP-N-acetyl-D-glucosamine:O-glycosyl-glycoprotein; (N-acetyl-D-glucosamine to -D-galactose of; beta-D-galactosyl-1,3-(N-acetyl-D-glucosaminyl-1,6)-N-acetyl-D-; galactosaminyl-R) beta-1,3-N-acetyl-D-glucosaminyltransferase): UDP-N-acetylglucosamine + beta-D-Galactosyl-1,3-(N-acetyl-D-glucosaminyl-1,6)-N-acetyl-D- galactosaminyl-R = UDP + N-Acetyl-beta-D-glucosaminyl-1,3-beta-D-galactosyl-1,3-(N-acetyl- beta-D-glucosaminyl-1,6)-N-acetyl-D-galactosaminyl-R
